NoisyRing.ode (SBML model, repository matthiaskoenig/sbmlutils)

XPP model
This model was converted from XPP ode format to SBML using sbmlutils-0.1.5a6.
# This is an XPP realization of the noisy ring model that appears in # Goldberg JA, Rokni U and Sompolinsky H. Patterns of Ongoing Activity and the # Functional Architecture of the Primary Visual Cortex. Neuron, 42:489-500 (2004).
# must have the file CosIntCol20.tab in the same directory as NoisyRing.ode
# In order to see the population activity do # Viewaxes, Array and then fill out # *Column 1:m11 # NCols:20 # Row 1:0 # NRows:4000 # RowSkip:5 # Zmin:0 # and adjust Zmax according to your simulation
# The phase diagram of this model is shown in fig. 3A of the above paper. In order to # get a noisy "hill" of activity lambda must be larger than 1 and mu must be positive.
# parameters (gain and mean of Gaussian noise) p lambda=1.8, mu=1 # mu here is equivalent to T/Sigma_n in the figure in the paper. # note lambda=1.1, mu=5 are other possible defaults
# threshold linear gain function sl(x)=max(x,0)
# stochastic integration, w is local uncorrelated Gaussian white noise weiner w[11..30]
#the model m[11..30]'=-m[j]+sl(2*lambda*h([j-11])+w[j]+mu)
#Coupling Matrix table coscol CosIntCol20.tab # this table is cosine coupling divided by 20 # recurrent feedback is given by h special h=mmult(20,20,coscol,m11);
# order parameters of model rnull=sum(0,19) of (shift(m11,i'))/20 rfundc=sum(0,19) of (shift(m11,i')*cos(2*pi*i'/20))/20 rfunds=sum(0,19) of (shift(m11,i')*sin(2*pi*i'/20))/20 aux r0=rnull aux r1=sqrt(rfundc^2+rfunds^2) aux phiang=atan(rfunds/rfundc)
# r1 is order 1 for a "hill of activity" and is order 1/sqrt(20) otherwise
@ total=1000,xlo=0,xhi=1000,ylo=0,yhi=10,dt=0.05,bounds=10000,meth=euler
d
This file has been produced by sbmlutils.
Copyright © 2017 Matthias Koenig
Redistribution and use of any part of this model, with or without modification, are permitted provided that the following conditions are met:
Redistributions of this SBML file must retain the above copyright notice, this list of conditions and the following disclaimer.
Redistributions in a different form must reproduce the above copyright notice, this list of conditions and the following disclaimer in the documentation and/or other materials provided with the distribution.


Rules and equations
- rnull = 
- rfundc = 
- rfunds = 
- r0 = rnull
- r1 = sqrt(rfundc^2 + rfunds^2)
- phiang = arctan(rfunds / rfundc)
- t = time

Functions
- max(x, y) = {x if x > y; otherwise y}
- min(x, y) = {x if x < y; otherwise y}
- heav(x) = {0 if x < 0; 0.5 if x = 0; 1 if x > 0; otherwise 0}
- mod(x, y) = {x - y * ceiling(x / y) if x < 0 xor y < 0; otherwise x - y * floor(x / y)}
- sl(x) = max(x, 0)

Parameters
lambda (lambda = 1.8) = 1.8; mu (mu = 1) = 1;  = 0;  = 0